Text mining of the figure suggests these Homo sapiens genes: UGCG, GAL, B4GALT5, ST3GAL5, B3GALT4, ST3GAL2, ST3, ST8SIA5, ST8SIA1

Caption: Scheme of a-series and b-series gangliosides biosynthetic pathway. A- and b-series are classified according to the number of sialic acid residues attached to lactosylceramide (Lac-Cer), respectively 1 and 2 residues. The precursor of a series of gangliosides is GM3, directly synthesized from Lac-Cer by the action of the enzyme GM3 synthase (St3gal5). GM3 is converted to GD3 via GD3 synthase (St8sia1) serving as a precursor for the b series. The elongation of the precursors is performed by the sequential action of the following enzymes: GM2/GD2 synthase (B4galnt1), GM1a/GD1b synthase (B3galt4), GD1a/GT1b synthase (St3gal2/3), GT1a/GQ1b synthase (St8sia5). Cer, ceramide
Paper: Novel insights on GM1 and Parkinson's disease: A critical review. Maria Fazzari, et al. Glycoconj J. 2022;39(1):27-38. PMC8979868, F2
Pathway figure: Novel insights on GM1 and Parkinson's disease: A critical review
